# rno-miR-7a-5p

Organism: Rattus norvegicus
Source: miRTarBase
Content: experimentally tested microRNA to target interactions; genes are those of the organism named

Repressed targets with strong evidence (3):
- Parp1 (poly (ADP-ribose) polymerase 1): Flow, Luciferase reporter assay, qRT-PCR, Western blot (site UCAUCCCUGAGCAAUUUGUCUUCCACAU, UCAUCCCUGAGCAAUUUUAUGCAGACAU); PMID 24594984
- Scn2b (sodium voltage-gated channel beta subunit 2): Immunofluorescence, In situ hybridization, Luciferase reporter assay, Microarray, qRT-PCR, Western blot (site 5'GUGCCUCUUGCUGAUGUCUUCC3'); PMID 23861446
- Sp1 (Sp1 transcription factor): Luciferase reporter assay; PMID 27384152
